Organism: Mus musculus

Ligands in cell-cell communication lists:
1. Clec3a (C-type lectin domain family 3 member A): listed by LIANA mouse consensus

Receptor: Mgl2